Pathway figure: LncRNA PKMYT1AR promotes cancer stem cell maintenance in non-small cell lung cancer via activating Wnt signaling pathway
Paper: LncRNA PKMYT1AR promotes cancer stem cell maintenance in non-small cell lung cancer via activating Wnt signaling pathway. Yaomei He, et al. Mol Cancer. 2021;20:156. PMC8638142, F10
Candidate Homo sapiens genes, from OCR of the figure and alias matching: PKMYT1AR, YY1, PKMYT1, APC, SOX2

Caption: A model demonstrating how PKMYT1AR/miR-485-5p/PKMYT1 axis activates Wnt signaling and cancer stem cell self-renewal ability
